MetaCyc pathway class: 

ModelSEED biochemistry holds 159 reactions in this class.

Broader classes: Generation of Precursor Metabolite and Energy

Narrower classes: Aerobic Respiration; Anaerobic Respiration; Dissimilatory Sulfate Reduction; Tetrathionate Oxidation

Pathways whose reactions all fall in this class (64):
- 2-oxoglutarate decarboxylation to succinyl-CoA (3 reactions)
- 2-oxoisovalerate decarboxylation to isobutanoyl-CoA (3 reactions)
- acetate and ATP formation from acetyl-CoA I (2 reactions)
- aerobic respiration I (cytochrome c) (12 reactions)
- aerobic respiration II (cytochrome c) (yeast) (11 reactions)
- aerobic respiration III (alternative oxidase pathway) (11 reactions)
- ammonia oxidation I (aerobic) (3 reactions)
- ammonia oxidation II (anaerobic) (5 reactions)
- ammonia oxidation IV (autotrophic ammonia oxidizers) (4 reactions)
- arsenate reduction (respiratory) (1 reactions)
- arsenite oxidation I (respiratory) (4 reactions)
- arsenite oxidation II (respiratory) (2 reactions)
- chlorate reduction (2 reactions)
- D-lactate to cytochrome bo oxidase electron transfer (11 reactions)
- dissimilatory sulfate reduction I (to hydrogen sufide)) (4 reactions)
- dissimilatory sulfate reduction II (to thiosulfate) (6 reactions)
- formate to dimethyl sulfoxide electron transfer (2 reactions)
- formate to nitrite electron transfer (2 reactions)
- formate to trimethylamine N-oxide electron transfer (2 reactions)
- glycerol-3-phosphate to cytochrome bo oxidase electron transfer (11 reactions)
- glycerol-3-phosphate to fumarate electron transfer (2 reactions)
- hydrogen to dimethyl sulfoxide electron transfer (2 reactions)
- hydrogen to fumarate electron transfer (2 reactions)
- hydrogen to trimethylamine N-oxide electron transfer (2 reactions)
- Methanogenesis (51 reactions)
- methanogenesis from acetate (9 reactions)
- methanogenesis from dimethylamine (4 reactions)
- methanogenesis from dimethylsulfide (4 reactions)
- methanogenesis from H2 and CO2 (9 reactions)
- methanogenesis from methanethiol (4 reactions)
- methanogenesis from methanol (4 reactions)
- methanogenesis from methylamine (4 reactions)
- methanogenesis from methylthiopropanoate (4 reactions)
- methanogenesis from tetramethylammonium (4 reactions)
- methanogenesis from trimethylamine (4 reactions)
- methyl-coenzyme M oxidation to CO2 (7 reactions)
- methyl-coenzyme M reduction to methane (1 reactions)
- NADH to cytochrome bd oxidase electron transfer I (9 reactions)
- NADH to cytochrome bd oxidase electron transfer II (8 reactions)
- NADH to cytochrome bo oxidase electron transfer I (9 reactions)
- NADH to cytochrome bo oxidase electron transfer II (8 reactions)
- NADH to dimethyl sulfoxide electron transfer (3 reactions)
- NADH to fumarate electron transfer (3 reactions)
- NADH to trimethylamine N-oxide electron transfer (3 reactions)
- nitrate reduction I (denitrification) (10 reactions)
- nitrate reduction III (dissimilatory) (2 reactions)
- nitrate reduction IV (dissimilatory) (3 reactions)
- nitrate reduction IX (dissimilatory) (2 reactions)
- nitrate reduction VII (denitrification) (10 reactions)
- nitrate reduction VIII (dissimilatory) (3 reactions)
- nitrate reduction VIIIb (dissimilatory) (5 reactions)
- nitrate reduction X (dissimilatory, periplasmic) (10 reactions)
- nitrifier denitrification (7 reactions)
- perchlorate reduction (3 reactions)
- proline to cytochrome bo oxidase electron transfer (5 reactions)
- pyruvate to cytochrome bd oxidase electron transfer (8 reactions)
- pyruvate to cytochrome bo oxidase electron transfer (8 reactions)
- succinate to cytochrome bd oxidase electron transfer (8 reactions)
- succinate to cytochrome bo oxidase electron transfer (8 reactions)
- sulfite oxidation III (2 reactions)
- superpathway of methanogenesis (35 reactions)
- tetrathionate oxidation (1 reactions)
- thiosulfate oxidation I (to tetrathionate) (1 reactions)
- thiosulfate oxidation II (via tetrathionate) (12 reactions)